L-isoleucine biosynthesis in Vibrio vulnificus (strain CMCP6)

Class: Amino-acid biosynthesis

Sub-pathway: L-isoleucine from 2-oxobutanoate
Step 2 of 4: Ketol-acid reductoisomerase (NADP(+)), gene ilvC (VV1_1077), UniProt Q8DDC8, EC 1.1.1.86
  (2R)-2,3-dihydroxy-3-methylbutanoate + NADP(+) = (2S)-2-acetolactate + NADPH + H(+) [RHEA:22068]
  (2R,3R)-2,3-dihydroxy-3-methylpentanoate + NADP(+) = (S)-2-ethyl-2-hydroxy-3-oxobutanoate + NADPH + H(+) [RHEA:13493]
  Cofactors: Mg(2+)
  Evidence for the pathway: by sequence model
Step 3 of 4: Dihydroxy-acid dehydratase, gene ilvD (VV1_1029), UniProt Q8DDG1, EC 4.2.1.9
  (2R)-2,3-dihydroxy-3-methylbutanoate => 3-methyl-2-oxobutanoate + H2O [RHEA:24809]
  (2R,3R)-2,3-dihydroxy-3-methylpentanoate => (S)-3-methyl-2-oxopentanoate + H2O [RHEA:27694]
  Cofactors: [2Fe-2S] cluster, Mg(2+)
  Evidence for the pathway: by sequence model
